Organism: Homo sapiens
Source: miRTarBase
Content: experimentally tested microRNA to target interactions; genes are those of the organism named

Repressed targets with strong evidence (20):
- MAP3K8 (mitogen-activated protein kinase kinase kinase 8): Luciferase reporter assay, Western blot; PMID 17621267
- MGMT (O-6-methylguanine-DNA methyltransferase): Luciferase reporter assay; Luciferase reporter assay, Western blot (site AUUUUAUUCUCUUCUAGUUUUGA, AUUUUAUUCUCUUCUAGUCCUGA); PMID 23340988, 27595933
- SMO (smoothened, frizzled class receptor): Luciferase reporter assay, Western blotting, qRT-PCR; PMID 32945196
- CPT1A (carnitine palmitoyltransferase 1A): Luciferase reporter assay, qRT-PCR, Western blot (site TTTAGCATCATCCAAGCAGGG); PMID 20124555
- FOXO1 (forkhead box O1): Luciferase reporter assay, qRT-PCR, Western blot (site uuCAGAUUGUCUGACAGCAGGa, uuCAGAUUGUCUGACUCGUCCa); Flow, Luciferase reporter assay, qRT-PCR, Western blot; PMID 23721824, 23029264
- HERPUD1 (homocysteine inducible ER protein with ubiquitin like domain 1): Luciferase reporter assay, Western blotting, Immunoprecipitaion (IP), Immunofluorescence, qRT-PCR, In situ hybridization, Flow cytometry; PMID 32999631
- EGFR (epidermal growth factor receptor): Luciferase reporter assay, Western blotting, qRT-PCR, Immunoprecipitaion (IP); PMID 34618022
- HCG18 (HLA complex group 18): Luciferase reporter assay, Western blotting, qRT-PCR, Immunoprecipitaion (IP) (site GGCAGGGUGGGGAUAGCAGCAGGA); PMID 34618022
- IL15RA (interleukin 15 receptor subunit alpha): Luciferase reporter assay; PMID 31513636
- GADD45A (growth arrest and DNA damage inducible alpha): Western blot, Luciferase reporter assay; PMID 25469565
- RAF1 (Raf-1 proto-oncogene, serine/threonine kinase): Luciferase reporter assay, Western blotting, Immunoprecipitaion (IP), qRT-PCR, In situ hybridization, Flow cytometry; PMID 31703640
- AGFG1 (ArfGAP with FG repeats 1): Luciferase reporter assay, Western blotting, Immunoprecipitaion (IP), qRT-PCR, In situ hybridization, Flow cytometry; PMID 31703640
- TCEAL1 (transcription elongation factor A like 1): ChIP-seq, Flow, Immunofluorescence, qRT-PCR, Western blot (site GCTTCTG-GGAGAGGTGACCTA); PMID 25447520
- NF1 (neurofibromin 1): Luciferase reporter assay; PMID 23077663
- TGFBR2 (transforming growth factor beta receptor 2): GFP reporter assay, LacZ reporter assay, Luciferase reporter assay, qRT-PCR, Western blot (site ACCAAAGAACAGAGGCAGCAGGA, AAGCAGAAACAACAGCAGCAGGG); PMID 21666718
- RAB17 (RAB17, member RAS oncogene family): Luciferase reporter assay, qRT-PCR, Western blotting (site TTCTGTCCAATGAGCAGGA); PMID 33380810
- CDK6 (cyclin dependent kinase 6): Luciferase reporter assay, qRT-PCR, Western blotting; PMID 33380810
- LIN28A (lin-28 RNA binding posttranscriptional regulator A): Luciferase reporter assay (site agcuccaggucugcgcagcagga, gctccaggtctgcgactaaggcatt); PMID 23729669
- FOXM1 (forkhead box M1): Luciferase reporter assay; Luciferase reporter assay, qRT-PCR, Western blot (site GCCUCUGAGUGAGGACAGCAGGC); Luciferase reporter assay, Western blot (site GCCUCUGAGUGAGGACAGCAGGC, GCCUCUGAGUGAGGAC TAATAAAA); Luciferase reporter assay, qRT-PCR, Western blot (site CAGCAGG, GUCGUCC); PMID 24055400, 23576572, 22900969, 26617733
- CTNNB1 (catenin beta 1): Luciferase reporter assay (site AAUAUGCUUAAAAUAAGCAGGU, AAUAUGCUUAAAAUAUCGUCCU); PMID 27138069

Tested and not found to be a functional target (1):
- HMGA2 (high mobility group AT-hook 2): Luciferase reporter assay; PMID 19179606

Weak evidence from HITS-CLIP, PMID 19536157 (25):
ARID3B, ATP5MF-PTCD1, CYB561D1, GPR146, HMGCLL1, IFNGR2, ITPA, KCNN1, LINGO2, LRSAM1, NOAZFP, PARVB, PEBP1, PTCD1, PYGO2, RAB3C, RAD54L2, RETSAT, SCN7A, SPRED3, TRAF1, TRAF7, WDPCP, ZNF236, ZSWIM9

Weak evidence from HITS-CLIP, PMID 21572407 (1):
PNPT1

Weak evidence from HITS-CLIP, PMID 23313552 (7):
- GARRE1 (granule associated Rac and RHOG effector 1)
- HNRNPA1 (heterogeneous nuclear ribonucleoprotein A1)
- HNRNPA1L2 (heterogeneous nuclear ribonucleoprotein A1 like 2)
- LAX1 (lymphocyte transmembrane adaptor 1)
- NUP210 (nucleoporin 210)
- ZBTB46 (zinc finger and BTB domain containing 46)
- ZBTB8B (zinc finger and BTB domain containing 8B)

Weak evidence from HITS-CLIP, PMID 23824327 (25):
SEMA4G GALM FADS6 GIPC1 MRM2 KANK2 CKAP4 PEAR1 SRCAP ATP6AP1L SPA17 CD3D NFASC EHD3 CPT1B VN1R1 SENP8 IRAK4 AQP3 KLK2 CENPBD1P KIAA1958 RREB1 RAB3IP LZTR1

Weak evidence from HITS-CLIP, PMID 24906430 (2):
- CACNA1A (calcium voltage-gated channel subunit alpha1 A)
- RAB7A (RAB7A, member RAS oncogene family)

Weak evidence from HITS-CLIP, PMID 27418678 (3):
- EAF1 (ELL associated factor 1)
- MAPRE2 (microtubule associated protein RP/EB family member 2)
- MTG2 (mitochondrial ribosome associated GTPase 2)

Weak evidence from HITS-CLIP, PMID 28735896 (2):
- AFF2 (ALF transcription elongation factor 2)
- SLBP (stem-loop histone mRNA binding protein)

Weak evidence from PAR-CLIP, PMID 20371350 (3):
CDC27, EXOC8, PRPF38A

Weak evidence from PAR-CLIP, PMID 21572407 (2):
- CBX3 (chromobox 3)
- BAG4 (BAG cochaperone 4)

Weak evidence from PAR-CLIP, PMID 22012620 (12):
- AOPEP (aminopeptidase O (putative))
- BLCAP (BLCAP apoptosis inducing factor)
- DST (dystonin)
- FOXH1 (forkhead box H1)
- HES2 (hes family bHLH transcription factor 2)
- MAP2K2 (mitogen-activated protein kinase kinase 2)
- MYO3A (myosin IIIA)
- NFIB (nuclear factor I B)
- NUFIP2 (nuclear FMR1 interacting protein 2)
- SFMBT2 (Scm like with four mbt domains 2)
- TGOLN2 (trans-golgi network protein 2)
- VKORC1L1 (vitamin K epoxide reductase complex subunit 1L1)

Weak evidence from PAR-CLIP, PMID 22100165 (1):
- CANX (calnexin)

Weak evidence from PAR-CLIP, PMID 23446348 (6):
CRK DCK DHX33 DSE LY6K USP46

Weak evidence from PAR-CLIP, PMID 23592263 (3):
KCTD15, TNRC6B, SPATA6

Weak evidence from PAR-CLIP, PMID 24398324 (1):
HSP90AB1

Weak evidence from PAR-CLIP, PMID 26701625 (6):
SEC14L4, CDKN1A, NUCKS1, NSUN4, ARL2, LMNB2

microRNA: hsa-miR-370-3p
